Organism: Thermodesulfovibrio yellowstonii (strain ATCC 51303 / DSM 11347 / YP87)

Member: Phosphomethylpyrimidine synthase, gene thiC (THEYE_A0445), UniProt B5YJ75, EC 4.1.99.17
  5-amino-1-(5-phospho-beta-D-ribosyl)imidazole + S-adenosyl-L-methionine = 4-amino-2-methyl-5-(phosphooxymethyl)pyrimidine + CO + 5'-deoxyadenosine + formate + L-methionine + 3 H(+) [RHEA:24840]
  Cofactors: [4Fe-4S] cluster
  Function: Catalyzes the synthesis of the hydroxymethylpyrimidine phosphate (HMP-P) moiety of thiamine from aminoimidazole ribotide (AIR) in a radical S-adenosyl-L-methionine (SAM)-dependent reaction.
  Evidence for the pathway: by sequence model
Member: Thiazole synthase, gene thiG (THEYE_A0443), UniProt B5YJ73, EC 2.8.1.10
  [ThiS sulfur-carrier protein]-C-terminal-Gly-aminoethanethioate + 2-iminoacetate + 1-deoxy-D-xylulose 5-phosphate = [ThiS sulfur-carrier protein]-C-terminal Gly-Gly + 2-[(2R,5Z)-2-carboxy-4-methylthiazol-5(2H)-ylidene]ethyl phosphate + 2 H2O + H(+) [RHEA:26297]
  Location: Cytoplasm
  Function: Catalyzes the rearrangement of 1-deoxy-D-xylulose 5-phosphate (DXP) to produce the thiazole phosphate moiety of thiamine. Sulfur is provided by the thiocarboxylate moiety of the carrier protein ThiS. In vitro, sulfur can be provided by H(2)S.
  Evidence for the pathway: by sequence model

Pathway: thiamine diphosphate biosynthesis (cofactor biosynthesis) in Thermodesulfovibrio yellowstonii (strain ATCC 51303 / DSM 11347 / YP87).
